Category: OOCYTE MATURATION DEFECT 3
Organism: Homo sapiens
Source: DisGeNet, disease

Members (3):
ZP1, ZP2, ZP3